Two-component regulatory system pathway in fungi
Signaling Pathways Regulating Dimorphism in Medically Relevant Fungal Species. Uriel Ramírez-Sotelo, et al. Pathogens. 2025 Apr;14(4). PMC12030348, F1

Two-component regulatory system pathway in fungi. (A) The classic two-component system based on C. albicans, where HPK refers to membrane-bound histidine protein kinase, H is the histidine residue (H box), and RR corresponds to response regulators. (B) This is a variation of the two-component system phosphorelay present in some fungi (H. capsulatum, B. dermatiditis, among others), where HHK refers to hybrid histidine kinase transmembrane receptor, HH and D are the catalytic domains of HHK, HPT is a histidine phosphotransferase, and RR is also a response regulator. Details of the operation of this pathway can be found in the main text. Figure created with Biorender.com

Text mining of the figure suggests these Homo sapiens genes: ATP8A2, WDTC1, HPT, MRS2, BUB1B, SMARCA4, ZNF470
